Pathway figure: Relationship between the Phenylpropanoid Pathway and Dwarfism of Paspalum seashore Based on RNA-Seq and iTRAQ
Paper: Relationship between the Phenylpropanoid Pathway and Dwarfism of Paspalum seashore Based on RNA-Seq and iTRAQ. Yong Zhang, et al. Int J Mol Sci. 2021 Sep;22(17):9568. PMC8431245, F5

Caption: Protein expression patterns of phenylpropane pathway in T51. P-coumaroyl CoA is at the crossroads of metabolic routes leading either to flavonoids or to monolignols. P-coumaroyl CoA is at the crossroads of metabolic routes leading either to flavonoids or to monolignols. PAL, phenylalanine ammonia lyase; C4H, C4-hydroxylase (CYP73A5); 4CL, 4-coumaroyl-CoA ligase; CHS, chalcone synthase; CHI, chalcone isomerase; F3H, flavanone 3-hydroxylase; FLS, flavonol synthase; ANS, anthocyanidin synthase; HCT, hydroxycinnamoyl CoA:shikimate hydroxycinnamoyl transferase; C3H, C3-hydroxylase (CYP98A3); CCR, cinnamoyl-CoA reductase; CAD, cinnamyl alcohol dehydrogenase; F5H, ferulate 5-hydroxylase (CYP84A1); CCoAOMT, caffeoyl-CoA O-methyltransferase; COMT I, caffeic acid O-methyltransferase of class I.
